Regulon: Phr regulon
Organism: Methanosarcina barkeri str. fusaro
Source: RegPrecise 3
Regulator type: Transcription factor
Regulation mode: repressor
Size: 4 genes in 1 operons
Method: comparative genomics reconstruction; positions are relative to the first gene's start codon
Biological process: Heat shock response
Regulator family: ArsR
Regulator locus tag: Mbar_A0909
Regulog: Phr - Methanosarcinales

Regulated operons:
Operon phr-vat-hsp20-hsp20
  Site: GATGCTAACTATAGGTTACTATC at -189 (score 5.9)
  phr (Mbar_A0909): Heat shock response regulator Phr, ArsR family
  vat (Mbar_A0908): ATPase, AAA+ family
  hsp20 (Mbar_A0907): Small heat shock protein 20
  hsp20 (Mbar_A0906): Small heat shock protein 20
